ANXA3 (annexin A3)
Signalling relations curated in SPIKE. Organism: Homo sapiens.

Interacts with: TP53 (IP) [PMID 16169070, 16713569]; IGSF21 (Y2H) [PMID 16169070, 17145710]; UNC119 (IP) [PMID 16169070]; UBR1 (IP) [PMID 16169070]; EMG1 (Y2H) [PMID 16169070, 17145710]